CDP-diacylglycerol biosynthesis in Macaca fascicularis (Crab-eating macaque) (Cynomolgus monkey)

Class: Phospholipid metabolism

Sub-pathway: CDP-diacylglycerol from sn-glycerol 3-phosphate
Step 2 of 3: 1-acyl-sn-glycerol-3-phosphate acyltransferase delta, gene AGPAT4, UniProt Q4R581, EC 2.3.1.51
  a 1-acyl-sn-glycero-3-phosphate + an acyl-CoA => a 1,2-diacyl-sn-glycero-3-phosphate + CoA [RHEA:19709]
  (4Z,7Z,10Z,13Z,16Z,19Z)-docosahexaenoyl-CoA + 1-hexadecanoyl-sn-glycero-3-phosphate => 1-hexadecanoyl-2-(4Z,7Z,10Z,13Z,16Z,19Z-docosahexaenoyl)-sn-glycero-3-phosphate + CoA [RHEA:55300]
  1-octadecanoyl-sn-glycero-3-phosphate + (9Z,12Z)-octadecadienoyl-CoA => 1-octadecanoyl-2-(9Z,12Z-octadecadienoyl)-sn-glycero-3-phosphate + CoA [RHEA:55304]
  1-octadecanoyl-sn-glycero-3-phosphate + (4Z,7Z,10Z,13Z,16Z,19Z)-docosahexaenoyl-CoA => 1-octadecanoyl-2-(4Z,7Z,10Z,13Z,16Z,19Z-docosahexaenoyl)-sn-glycero-3-phosphate + CoA [RHEA:55308]
  (4Z,7Z,10Z,13Z,16Z,19Z)-docosahexaenoyl-CoA + 1-(9Z-octadecenoyl)-sn-glycero-3-phosphate => 1-(9Z-octadecenoyl)-2-(4Z,7Z,10Z,13Z,16Z,19Z-docosahexaenoyl)-sn-glycero-3-phosphate + CoA [RHEA:55312]
  Location: Endoplasmic reticulum membrane; Multi-pass membrane protein
